MNXR142676: 37C biomass

Reaction: 0.7302 diphosphate [side 1] + 45.5608 ADP [side 1] + 45.5628 phosphate [side 1] = BIOMASS [side 1] + 5e-05 NADH [side 1] + 0.136 UTP [side 1] + 0.203 GTP [side 1] + 0.126 CTP [side 1] + 5e-05 acetyl-CoA [side 1] + 3e-06 succinyl-CoA [side 1] + 0.931 L-alanine [side 1] + 0.69 L-leucine [side 1] + 0.12 L-histidine [side 1] + 0.26 L-asparagine [side 1] + 0.32 L-proline [side 1] + 0.035 putrescine [side 1] + 0.007 spermidine [side 1] + 0.05 (6S)-5-methyl-5,6,7,8-tetrahydrofolate [side 1] + 0.003 UDP-alpha-D-glucose [side 1] + 1e-05 FAD [side 1] + 0.25 L-lysine [side 1] + 0.32 L-aspartate [side 1] + 0.38 L-threonine [side 1] + 0.004 LPS with tetraacyl lipidA [side 1] + 0.5 L-valine [side 1] + 0.0054 Phosphatidylethanolamine (dioctadec-11-enoyl, n-C18:1) [side 2] + 0.0247 dATP [side 1] + 0.91 glycine [side 1] + 0.017 1,2-dihexadecanoyl-sn-glycero-3-phosphoethanolamine [side 2] + 0.0254 dGTP [side 1] + 0.0254 dCTP [side 1] + 0.27 L-glutamine [side 1] + 0.0247 dTTP [side 1] + 45.7318 ATP [side 1] + 0.00013 NADP(+) [side 1] + 6e-06 CoA [side 1] + 0.001 AMP [side 1] + 0.39 L-isoleucine [side 1] + 0.00082 Phosphatidylglycerol (dioctadec-11-enoyl, n-C18:1) [side 2] + 0.0058 Phosphatidylethanolamine (ditetradecanoyl, n-C14:0) [side 2] + 0.0025 dipalmitoyl phosphatidylglycerol [side 2] + 0.0011 Cardiolipin (tetrahexadec-9-enoyl, n-C16:1) [side 2] + 0.00081 Cardiolipin (tetraoctadec-11-enoyl, n-C18:1) [side 2] + 0.0025 Cardiolipin (tetrahexadecanoyl, n-C16:0) [side 2] + 0.00088 Phosphatidylglycerol (ditetradecanoyl, n-C14:0) [side 2] + 0.52 L-serine [side 1] + 0.073 L-cysteine [side 1] + 0.154 Glycogen [side 1] + 0.0004 NADPH [side 1] + 0.14 L-methionine [side 1] + 0.25 L-arginine [side 1] + 0.0073 Phosphatidylethanolamine (dihexadec-9enoyl, n-C16:1) [side 2] + 0.0011 Phosphatidylglycerol (dihexadec-9-enoyl, n-C16:1) [side 2] + 0.00086 Cardiolipin (tetratetradecanoyl, n-C14:0) [side 2] + 0.31 L-glutamate [side 1] + 0.053 L-tryptophan [side 1] + 0.19 L-phenylalanine [side 1] + 0.13 L-tyrosine [side 1] + 0.00215 NAD(+) [side 1] + 45.5608 H2O [side 1]
Not balanced or not checked. Transport between compartments.
Compounds:
- diphosphate (MNXM11; chebi:33019), HO7P2, charge -3, SMILES [H]OP(=O)([O-])OP(=O)([O-])[O-]
- ADP (MNXM40333; chebi:456216), C10H12N5O10P2, charge -3, SMILES NC1=NC=NC2=C1N=CN2[C@@H]1O[C@H](COP(=O)([O-])OP(=O)([O-])[O-])[C@@H](O)[C@H]1O
- phosphate (MNXM9; chebi:43474), HO4P, charge -2, SMILES [H]OP(=O)([O-])[O-]
- BIOMASS (BIOMASS; mnx:BIOMASS)
- NADH (MNXM10; chebi:57945), C21H27N7O14P2, charge -2, SMILES NC(=O)C1=CN([C@@H]2O[C@H](COP(=O)([O-])OP(=O)([O-])OC[C@H]3O[C@@H](N4C=NC5=C4N=CN=C5N)[C@H](O)[C@@H]3O)[C@@H](O)[C@H]2O)C=CC1
- UTP (MNXM1101474; chebi:46398), C9H11N2O15P3, charge -4, SMILES O=C1C=CN([C@@H]2O[C@H](COP(=O)([O-])OP(=O)([O-])OP(=O)([O-])[O-])[C@@H](O)[C@H]2O)C(=O)N1
- GTP (MNXM1103553; chebi:37565), C10H12N5O14P3, charge -4, SMILES NC1=NC2=C(N=CN2[C@@H]2O[C@H](COP(=O)([O-])OP(=O)([O-])OP(=O)([O-])[O-])[C@@H](O)[C@H]2O)C(=O)N1
- CTP (MNXM1103718; chebi:37563), C9H12N3O14P3, charge -4, SMILES NC1=NC(=O)N([C@@H]2O[C@H](COP(=O)([O-])OP(=O)([O-])OP(=O)([O-])[O-])[C@@H](O)[C@H]2O)C=C1
- acetyl-CoA (MNXM1104266; chebi:57288), C23H34N7O17P3S, charge -4, SMILES CC(=O)SCCNC(=O)CCNC(=O)[C@H](O)C(C)(C)COP(=O)([O-])OP(=O)([O-])OC[C@H]1O[C@@H](N2C=NC3=C2N=CN=C3N)[C@H](O)[C@@H]1OP(=O)([O-])[O-]
- succinyl-CoA (MNXM1104774; chebi:57292), C25H35N7O19P3S, charge -5, SMILES CC(C)(COP(=O)([O-])OP(=O)([O-])OC[C@H]1O[C@@H](N2C=NC3=C2N=CN=C3N)[C@H](O)[C@@H]1OP(=O)([O-])[O-])[C@@H](O)C(=O)NCCC(=O)NCCSC(=O)CCC(=O)[O-]
- L-alanine (MNXM1105732; chebi:57972), C3H7NO2, charge 0, SMILES C[C@H]([NH3+])C(=O)[O-]
- L-leucine (MNXM1106761; chebi:57427), C6H13NO2, charge 0, SMILES CC(C)C[C@H]([NH3+])C(=O)[O-]
- L-histidine (MNXM1107769; chebi:57595), C6H9N3O2, charge 0, SMILES [NH3+][C@@H](CC1=CNC=N1)C(=O)[O-]
- L-asparagine (MNXM1107821; chebi:58048), C4H8N2O3, charge 0, SMILES NC(=O)C[C@H]([NH3+])C(=O)[O-]
- L-proline (MNXM114; chebi:60039), C5H9NO2, charge 0, SMILES O=C([O-])[C@@H]1CCC[NH2+]1
- putrescine (MNXM118; chebi:326268), C4H14N2, charge 2, SMILES [NH3+]CCCC[NH3+]
- spermidine (MNXM124; chebi:57834), C7H22N3, charge 3, SMILES [NH3+]CCCC[NH2+]CCC[NH3+]
- (6S)-5-methyl-5,6,7,8-tetrahydrofolate (MNXM1363963; chebi:18608), C20H23N7O6, charge -2, SMILES CN1C2=C(N=C(N)NC2=O)NC[C@@H]1CNC1=CC=C(C(=O)N[C@@H](CCC(=O)[O-])C(=O)[O-])C=C1
- UDP-alpha-D-glucose (MNXM1364019; chebi:58885), C15H22N2O17P2, charge -2, SMILES O=C1C=CN([C@@H]2O[C@H](COP(=O)([O-])OP(=O)([O-])O[C@H]3O[C@H](CO)[C@@H](O)[C@H](O)[C@H]3O)[C@@H](O)[C@H]2O)C(=O)N1
- FAD (MNXM1364149; chebi:57692), C27H33N9O15P2, charge 0, SMILES CC1=CC2=C(C=C1C)N(C[C@H](O)[C@H](O)[C@H](O)COP(=O)(O)OP(=O)(O)OC[C@H]1O[C@@H](N3C=NC4=C3N=CN=C4N)[C@H](O)[C@@H]1O)C1=NC(=O)NC(=O)C1=N2
- L-lysine (MNXM1364268; chebi:32551), C6H15N2O2, charge 1, SMILES [NH3+]CCCC[C@H]([NH3+])C(=O)[O-]
- L-aspartate (MNXM1364497; chebi:29991), C4H6NO4, charge -1, SMILES [NH3+][C@@H](CC(=O)[O-])C(=O)[O-]
- L-threonine (MNXM142; chebi:57926), C4H9NO3, charge 0, SMILES C[C@@H](O)[C@H]([NH3+])C(=O)[O-]
- LPS with tetraacyl lipidA (MNXM147501; biggM:lps_tetra)
- L-valine (MNXM199; chebi:57762), C5H11NO2, charge 0, SMILES CC(C)[C@H]([NH3+])C(=O)[O-]
- Phosphatidylethanolamine (dioctadec-11-enoyl, n-C18:1) (MNXM2150; biggM:pe181), C41H78NO8P, charge 0, SMILES CCCCCCC=CCCCCCCCCCC(=O)OCC(COP(=O)([O-])OCC[NH3+])OC(=O)CCCCCCCCCC=CCCCCCC
- dATP (MNXM286; chebi:61404), C10H12N5O12P3, charge -4, SMILES NC1=NC=NC2=C1N=CN2[C@H]1C[C@H](O)[C@@H](COP(=O)([O-])OP(=O)([O-])OP(=O)([O-])[O-])O1
- glycine (MNXM29; chebi:57305), C2H5NO2, charge 0, SMILES [NH3+]CC(=O)[O-]
- 1,2-dihexadecanoyl-sn-glycero-3-phosphoethanolamine (MNXM32178; chebi:73005), C37H74NO8P, charge 0, SMILES CCCCCCCCCCCCCCCC(=O)OC[C@H](COP(=O)([O-])OCC[NH3+])OC(=O)CCCCCCCCCCCCCCC
- dGTP (MNXM344; chebi:61429), C10H12N5O13P3, charge -4, SMILES NC1=NC2=C(N=CN2[C@H]2C[C@H](O)[C@@H](COP(=O)([O-])OP(=O)([O-])OP(=O)([O-])[O-])O2)C(=O)N1
- dCTP (MNXM360; chebi:61481), C9H12N3O13P3, charge -4, SMILES NC1=NC(=O)N([C@H]2C[C@H](O)[C@@H](COP(=O)([O-])OP(=O)([O-])OP(=O)([O-])[O-])O2)C=C1
- L-glutamine (MNXM37; chebi:58359), C5H10N2O3, charge 0, SMILES NC(=O)CC[C@H]([NH3+])C(=O)[O-]
- dTTP (MNXM394; chebi:37568), C10H13N2O14P3, charge -4, SMILES CC1=CN([C@H]2C[C@H](O)[C@@H](COP(=O)([O-])OP(=O)([O-])OP(=O)([O-])[O-])O2)C(=O)NC1=O
- ATP (MNXM3; chebi:30616), C10H12N5O13P3, charge -4, SMILES NC1=NC=NC2=C1N=CN2[C@@H]1O[C@H](COP(=O)([O-])OP(=O)([O-])OP(=O)([O-])[O-])[C@@H](O)[C@H]1O
- NADP(+) (MNXM5; chebi:58349), C21H25N7O17P3, charge -3, SMILES NC(=O)C1=CC=C[N+]([C@@H]2O[C@H](COP(=O)([O-])OP(=O)([O-])OC[C@H]3O[C@@H](N4C=NC5=C4N=CN=C5N)[C@H](OP(=O)([O-])[O-])[C@@H]3O)[C@@H](O)[C@H]2O)=C1
- CoA (MNXM727276; chebi:57287), C21H32N7O16P3S, charge -4, SMILES CC(C)(COP(=O)([O-])OP(=O)([O-])OC[C@H]1O[C@@H](N2C=NC3=C2N=CN=C3N)[C@H](O)[C@@H]1OP(=O)([O-])[O-])[C@@H](O)C(=O)NCCC(=O)NCCS
- AMP (MNXM728294; chebi:456215), C10H12N5O7P, charge -2, SMILES NC1=NC=NC2=C1N=CN2[C@@H]1O[C@H](COP(=O)([O-])[O-])[C@@H](O)[C@H]1O
- L-isoleucine (MNXM728337; chebi:58045), C6H13NO2, charge 0, SMILES CC[C@H](C)[C@H]([NH3+])C(=O)[O-]
- Phosphatidylglycerol (dioctadec-11-enoyl, n-C18:1) (MNXM731815; biggM:pg181), C42H78O10P, charge -1, SMILES CCCCCCC=CCCCCCCCCCC(=O)OCC(COP(=O)([O-])OCC(O)CO)OC(=O)CCCCCCCCCC=CCCCCCC
- Phosphatidylethanolamine (ditetradecanoyl, n-C14:0) (MNXM733473; biggM:pe140), C33H66NO8P, charge 0, SMILES CCCCCCCCCCCCCC(=O)OCC(COP(=O)([O-])OCC[NH3+])OC(=O)CCCCCCCCCCCCC
- dipalmitoyl phosphatidylglycerol (MNXM734041; chebi:60724), C38H75O10P, charge 0, SMILES CCCCCCCCCCCCCCCC(=O)OCC(COP(=O)(O)OCC(O)CO)OC(=O)CCCCCCCCCCCCCCC
- Cardiolipin (tetrahexadec-9-enoyl, n-C16:1) (MNXM736306; biggM:clpn161), C73H132O17P2, charge -2, SMILES CCCCCCC=CCCCCCCCC(=O)OCC(COP(=O)([O-])OCC(O)COP(=O)([O-])OCC(COC(=O)CCCCCCCC=CCCCCCC)OC(=O)CCCCCCCC=CCCCCCC)OC(=O)CCCCCCCC=CCCCCCC
- Cardiolipin (tetraoctadec-11-enoyl, n-C18:1) (MNXM736311; biggM:clpn181), C81H148O17P2, charge -2, SMILES CCCCCCC=CCCCCCCCCCC(=O)OCC(COP(=O)([O-])OCC(O)COP(=O)([O-])OCC(COC(=O)CCCCCCCCCC=CCCCCCC)OC(=O)CCCCCCCCCC=CCCCCCC)OC(=O)CCCCCCCCCC=CCCCCCC
- Cardiolipin (tetrahexadecanoyl, n-C16:0) (MNXM736425; biggM:clpn160), C73H140O17P2, charge -2, SMILES CCCCCCCCCCCCCCCC(=O)OCC(COP(=O)([O-])OCC(O)COP(=O)([O-])OCC(COC(=O)CCCCCCCCCCCCCCC)OC(=O)CCCCCCCCCCCCCCC)OC(=O)CCCCCCCCCCCCCCC
- Phosphatidylglycerol (ditetradecanoyl, n-C14:0) (MNXM737417; biggM:pg140), C34H66O10P, charge -1, SMILES CCCCCCCCCCCCCC(=O)OCC(COP(=O)([O-])OCC(O)CO)OC(=O)CCCCCCCCCCCCC
- L-serine (MNXM737787; chebi:33384), C3H7NO3, charge 0, SMILES [NH3+][C@@H](CO)C(=O)[O-]
- L-cysteine (MNXM738068; chebi:35235), C3H7NO2S, charge 0, SMILES [NH3+][C@@H](CS)C(=O)[O-]
- Glycogen (MNXM738130; biggM:glycogen), C24H42O21, charge 0, SMILES OCC1OC(OC2C(CO)OC(OC3C(CO)OC(OC4C(CO)OC(O)C(O)C4O)C(O)C3O)C(O)C2O)C(O)C(O)C1O
- NADPH (MNXM738702; chebi:57783), C21H26N7O17P3, charge -4, SMILES NC(=O)C1=CN([C@@H]2O[C@H](COP(=O)([O-])OP(=O)([O-])OC[C@H]3O[C@@H](N4C=NC5=C4N=CN=C5N)[C@H](OP(=O)([O-])[O-])[C@@H]3O)[C@@H](O)[C@H]2O)C=CC1
- L-methionine (MNXM738804; chebi:57844), C5H11NO2S, charge 0, SMILES CSCC[C@H]([NH3+])C(=O)[O-]
- L-arginine (MNXM739527; chebi:32682), C6H15N4O2, charge 1, SMILES NC(=[NH2+])NCCC[C@H]([NH3+])C(=O)[O-]
- Phosphatidylethanolamine (dihexadec-9enoyl, n-C16:1) (MNXM739592; biggM:pe161), C37H70NO8P, charge 0, SMILES CCCCCCC=CCCCCCCCC(=O)OCC(COP(=O)([O-])OCC[NH3+])OC(=O)CCCCCCCC=CCCCCCC
- Phosphatidylglycerol (dihexadec-9-enoyl, n-C16:1) (MNXM739991; biggM:pg161), C38H70O10P, charge -1, SMILES CCCCCCC=CCCCCCCCC(=O)OCC(COP(=O)([O-])OCC(O)CO)OC(=O)CCCCCCCC=CCCCCCC
- Cardiolipin (tetratetradecanoyl, n-C14:0) (MNXM740794; biggM:clpn140), C65H124O17P2, charge -2, SMILES CCCCCCCCCCCCCC(=O)OCC(COP(=O)([O-])OCC(O)COP(=O)([O-])OCC(COC(=O)CCCCCCCCCCCCC)OC(=O)CCCCCCCCCCCCC)OC(=O)CCCCCCCCCCCCC
- L-glutamate (MNXM741173; chebi:29985), C5H8NO4, charge -1, SMILES [NH3+][C@@H](CCC(=O)[O-])C(=O)[O-]
- L-tryptophan (MNXM741553; chebi:57912), C11H12N2O2, charge 0, SMILES [NH3+][C@@H](CC1=CNC2=C1C=CC=C2)C(=O)[O-]
- L-phenylalanine (MNXM741664; chebi:58095), C9H11NO2, charge 0, SMILES [NH3+][C@@H](CC1=CC=CC=C1)C(=O)[O-]
- L-tyrosine (MNXM76; chebi:58315), C9H11NO3, charge 0, SMILES [NH3+][C@@H](CC1=CC=C(O)C=C1)C(=O)[O-]
- NAD(+) (MNXM8; chebi:57540), C21H26N7O14P2, charge -1, SMILES NC(=O)C1=CC=C[N+]([C@@H]2O[C@H](COP(=O)([O-])OP(=O)([O-])OC[C@H]3O[C@@H](N4C=NC5=C4N=CN=C5N)[C@H](O)[C@@H]3O)[C@@H](O)[C@H]2O)=C1
- H2O (WATER; mnx:WATER), H2O, charge 0, SMILES [H]O[H]

The same reaction in each source database:
- BiGG BIOMASS_37C (37C biomass): 45.5608 ADP C10H12N5O10P2 [cytosol] + 45.56035 H+ [cytosol] + 45.5628 Phosphate [cytosol] + 0.7302 Diphosphate [cytosol] = BIOMASS [cytosol] + 0.05 5-Methyltetrahydrofolate [cytosol] + 5e-05 Acetyl-CoA [cytosol] + 0.931 L-Alanine [cytosol] + 0.001 AMP C10H12N5O7P [cytosol] + 0.25 L-Arginine [cytosol] + 0.26 L-Asparagine [cytosol] + 0.32 L-Aspartate [cytosol] + 45.7318 ATP C10H12N5O13P3 [cytosol] + 6e-06 Coenzyme A [cytosol] + 0.126 CTP C9H12N3O14P3 [cytosol] + 0.073 L-Cysteine [cytosol] + 0.0247 DATP C10H12N5O12P3 [cytosol] + 0.0254 DCTP C9H12N3O13P3 [cytosol] + 0.0254 DGTP C10H12N5O13P3 [cytosol] + 0.0247 DTTP C10H13N2O14P3 [cytosol] + 1e-05 Flavin adenine dinucleotide oxidized [cytosol] + 0.27 L-Glutamine [cytosol] + 0.31 L-Glutamate [cytosol] + 0.91 Glycine [cytosol] + 0.154 Glycogen C6H10O5 [cytosol] + 0.203 GTP C10H12N5O14P3 [cytosol] + 45.5608 H2O H2O [cytosol] + 0.12 L-Histidine [cytosol] + 0.39 L-Isoleucine [cytosol] + 0.69 L-Leucine [cytosol] + 0.25 L-Lysine [cytosol] + 0.14 L-Methionine [cytosol] + 0.00215 Nicotinamide adenine dinucleotide [cytosol] + 5e-05 Nicotinamide adenine dinucleotide - reduced [cytosol] + 0.00013 Nicotinamide adenine dinucleotide phosphate [cytosol] + 0.0004 Nicotinamide adenine dinucleotide phosphate - reduced [cytosol] + 0.19 L-Phenylalanine [cytosol] + 0.32 L-Proline [cytosol] + 0.035 Putrescine [cytosol] + 0.52 L-Serine [cytosol] + 0.007 Spermidine [cytosol] + 3e-06 Succinyl-CoA [cytosol] + 0.38 L-Threonine [cytosol] + 0.053 L-Tryptophan [cytosol] + 0.13 L-Tyrosine [cytosol] + 0.003 UDPglucose [cytosol] + 0.136 UTP C9H11N2O15P3 [cytosol] + 0.5 L-Valine [cytosol] + 0.00086 Cardiolipin (tetratetradecanoyl, n-C14:0) [periplasm] + 0.0025 Cardiolipin (tetrahexadecanoyl, n-C16:0) [periplasm] + 0.0011 Cardiolipin (tetrahexadec-9-enoyl, n-C16:1) [periplasm] + 0.00081 Cardiolipin (tetraoctadec-11-enoyl, n-C18:1) [periplasm] + 0.0058 Phosphatidylethanolamine (ditetradecanoyl, n-C14:0) [periplasm] + 0.017 Phosphatidylethanolamine (dihexadecanoyl, n-C16:0) [periplasm] + 0.0073 Phosphatidylethanolamine (dihexadec-9enoyl, n-C16:1) [periplasm] + 0.0054 Phosphatidylethanolamine (dioctadec-11-enoyl, n-C18:1) [periplasm] + 0.00088 Phosphatidylglycerol (ditetradecanoyl, n-C14:0) [periplasm] + 0.0025 Phosphatidylglycerol (dihexadecanoyl, n-C16:0) [periplasm] + 0.0011 Phosphatidylglycerol (dihexadec-9-enoyl, n-C16:1) [periplasm] + 0.00082 Phosphatidylglycerol (dioctadec-11-enoyl, n-C18:1) [periplasm] + 0.004 LPS with tetraacyl lipidA [cytosol]
